Uncharacterized inner membrane transporter yicL (yicL, b3660, UniProt P31437)

Organism: Escherichia coli K-12 MG1655
Location: Cell inner membrane; Multi-pass membrane protein
General function: Carbohydrate transport and metabolism
Specific function: Specific function unknown

Gene Ontology:
Component: cell part; integral to membrane; intrinsic to membrane; membrane; membrane part

References:
PMID 9278503, PMID 7686882, PMID 15919996, PMID 16738553